Receptor: Edar
Organism: Mus musculus
Protein name: Tumor necrosis factor receptor superfamily member EDAR

Ligands in cell-cell communication lists:
Eda (Ectodysplasin-A): listed by Baccin 2020, Cain 2020, CellChatDB v2, CellTalkDB, ConnectomeDB2025, NicheNet v1, OmniPath ligrecextra, Skelly 2018, Yuzwa 2016; EDA signalling; secreted signaling; KEGG: mmu04060; inferred from the human pair; stimulation; both ligand; curators' verdict: not expressed; PMID 11023871, 11039935, 11309369, 10484778, 12084975, 17145710, 36765055, 18304980, 11035039